Relations of Homo sapiens APIP in Comparative Toxicogenomics Database, through Pathway Commons
Gene-to-gene relations here were derived automatically, often by joining two papers through a shared chemical. They need not mean that one gene acts on the other.

APIP has its state changed by OGA.
APIP is affected by 17beta-hydroxy-5alpha-androstan-3-one [PMID 29581250]; 4,4'-sulfonyldiphenol [PMID 34186270]; FR900359 [PMID 37730182]; N(alpha)-methyl-L-tryptophan [PMID 31054353]; atrazine [PMID 22378314]; bisphenol A [PMID 32981897]; cadmium atom [PMID 35301059]; cobalt dichloride [PMID 19376846]; dicrotophos [PMID 28302478]; enzyme inhibitor [PMID 23301498]; ethanol [PMID 29432896]; hydrogen peroxide [PMID 21179406]; ivermectin [PMID 32959892]; sodium arsenite [PMID 29301061]; testosterone [PMID 33359661]; valproic acid [PMID 23179753, 25192806, 29154799].